EC 3.1.1.58: N-acetylgalactosaminoglycan deacetylase (BRENDA) (part 2 of 2)

Protein in Phage Vi: studied in [Kwiatkowski 1979]
Substrates and products in Phage Vi: N-acetylgalactosaminoglycan + H2O -> galactosaminoglycan + acetate [Kwiatkowski 1979]
Activators (+) in Phage Vi: ammonium acetate buffer (less effective than Tris buffer) [Kwiatkowski 1979]; Tris buffer (enzyme is most active in Tris buffer) [Kwiatkowski 1979]
pH optimum in Phage Vi: 7.8 [Kwiatkowski 1979]

Protein in Escherichia coli K-12 MG1655: pgaA (P69434), pgaB (P75906) [Itoh 2008]
Natural substrates and products in Escherichia coli K-12 MG1655: deacetylase domain necessary but not suffficient for normal catalytic activity, requires also the enzymes C-terminus: DUF187 domain putatively binds unmodified poly-beta-1,6-N-acetyl-D-glucosamine and assists catalysis [Itoh 2008]
Substrates and products in Escherichia coli K-12 MG1655: involved in export of poly-beta-1,6-N-acetyl-D-glucosamine (beta-1,6-GlcNAc, PGA) from periplasma after its deacetylation [Itoh 2008]; poly-beta-1,6-N-acetyl-D-glucosamine-adhesin + H2O -> acetate + ? (beta-1,6-GlcNAc (PGA) also called polysaccharide intracellular adhesin (PIA)) [Itoh 2008]

Protein in Aspergillus oryzae: AHU 7139 [Araki 1979]
Substrates and products in Aspergillus oryzae: N-acetylgalactosaminoglycan + H2O -> galactosaminoglycan + acetate [Araki 1979]
Localisation in Aspergillus oryzae: soluble [Araki 1979]

Protein in Cryptococcus neoformans Filobasidiella neoformans: Filobasidiella neoformans [Biondo 2003]
Natural substrates and products in Cryptococcus neoformans Filobasidiella neoformans: N-acetylgalactosaminoglycan + H2O -> galactosaminoglycan + acetate (25-kDa protein stimulates CD4+ T cells to develop a protective Th1 response associated with increased IFN-gamma and IL-2 production. The IFN-gamma response, but not the IL-2 response, is apparently required for the protective effects of d25 immunization) [Biondo 2003]
Substrates and products in Cryptococcus neoformans Filobasidiella neoformans: N-acetylgalactosaminoglycan + H2O -> galactosaminoglycan + acetate [Biondo 2003]

Protein in Streptococcus iniae: C8YNM0 [Milani 2010]
Function in Streptococcus iniae: physiological function (A pdi disruption mutant is attenuated for virulence in the hybrid striped bass model and for survival in whole fish blood. Pdi promotes bacterial resistance to lysozyme killing and the ability to adhere to and invade epithelial cells. There is no difference in the autolytic potential, resistance to oxidative killing or resistance to cationic antimicrobial peptides between Streptococcus iniae wild-type and pdi disruption mutant) [Milani 2010]
Names used in Streptococcus iniae: PDI [Milani 2010]

Protein in Aspergillus oryzae AHU 7139: AHU 7139 [Araki 1979]
Substrates and products in Aspergillus oryzae AHU 7139: N-acetylgalactosaminoglycan + H2O -> galactosaminoglycan + acetate [Araki 1979]

Protein in Bacillus cereus ATCC 14579: BC_0361 (Q81IM3) [Fadouloglou 2013]

References:
[Araki 1979] Araki, Y.; Takada, H.; Fujii, N.; Ito, E. A pathway of polygalactosamine formation in Aspergillus parasiticus: enzymatic deacetylation of N-acetylated polygalactosamine (1979), Eur. J. Biochem., 102, 35-42.
[Kwiatkowski 1979] Kwiatkowski, B.; Jastrzemske, K.B. Acetylated peptic acid is a sustrate of Vi phages deacetylase (1979), Biochem. Biophys. Res. Commun., 91, 730-738.
[Biondo 2003] Biondo, C.; Beninati, C.; Bombaci, M.; Messina, L.; Mancuso, G.; Midiri, A.; Galbo, R.; Teti, G. Induction of T helper type 1 responses by a polysaccharide deacetylase from Cryptococcus neoformans (2003), Infect. Immun., 71, 5412-5417.
[Itoh 2008] Itoh, Y.; Rice, J.D.; Goller, C.; Pannuri, A.; Taylor, J.; Meisner, J.; Beveridge, T.J.; Preston, J.F.; Romeo, T. Roles of pgaABCD genes in synthesis, modification, and export of the Escherichia coli biofilm adhesin poly-beta-1,6-N-acetyl-D-glucosamine (2008), J. Bacteriol., 190, 3670-3680.
[Milani 2010] Milani, C.J.; Aziz, R.K.; Locke, J.B.; Dahesh, S.; Nizet, V.; Buchanan, J.T. The novel polysaccharide deacetylase homologue Pdi contributes to virulence of the aquatic pathogen Streptococcus iniae (2010), Microbiology, 156, 543-554.
[Fadouloglou 2013] Fadouloglou, V.E.; Kapanidou, M.; Agiomirgianaki, A.; Arnaouteli, S.; Bouriotis, V.; Glykos, N.M.; Kokkinidis, M. Structure determination through homology modelling and torsion-angle simulated annealing: application to a polysaccharide deacetylase from Bacillus cereus (2013), Acta Crystallogr. Sect. D, 69, 276-283.